Organism: Homo sapiens

Receptors in cell-cell communication lists:
- FAS (Tumor necrosis factor receptor superfamily member 6): listed by CellTalkDB, Cellinker (via LIANA), LIANA consensus, LRdb; PMID 19118384
- ABCA1 (Phospholipid-transporting ATPase ABCA1): listed by CellTalkDB, LIANA consensus; PMID 12235128
- TRADD (Tumor necrosis factor receptor type 1-associated DEATH domain protein): listed by CellTalkDB, LIANA consensus; PMID 8565075
- TRAF2 (TNF receptor-associated factor 2): listed by CellTalkDB, LIANA consensus; PMID 8565075

Ligand: FADD
Protein name: FAS-associated death domain protein